ID3 (Homo sapiens): relations recorded in Comparative Toxicogenomics Database
This database curates links between chemicals and genes. Its gene-to-gene pairs are inferred by rule, often only because both genes are linked to the same chemical, so the cited papers may not show a direct effect.

ID3 has its expression controlled by PPARA [PMID 19710929]; TGFB1 [PMID 30165855].
ID3 is affected by (R)-pantothenic acid [PMID 19397697]; (S)-colchicine [PMID 24211769]; 17beta-estradiol [PMID 16474171, 19167446, 21185374, 26865669, 28711546, 30165855]; 17beta-hydroxy-5alpha-androstan-3-one [PMID 16541417]; 2,3,7,8-tetrachlorodibenzodioxine [PMID 15591033, 17257637, 17942748, 19684285, 19933214, 21496263 and 3 more]; 2-methylcholine [PMID 21179406]; 3,4-dichloroaniline [PMID 24172598]; 3-methylcholanthrene [PMID 23397585]; 4,4'-sulfonyldiphenol [PMID 25912373]; 5-aza-2'-deoxycytidine [PMID 19194470, 23300844]; 5-azacytidine [PMID 19194470]; 5-fluorouracil [PMID 15205334, 16557594]; 6-propyl-2-thiouracil [PMID 23397585, 24780913]; 6alpha-methylprednisolone [PMID 19192274]; Archazolid B [PMID 25218289]; CGP 52608 [PMID 28238834]; CH-223191 [PMID 29704546]; Delta(9)-tetrahydrocannabinol [PMID 29691375, 32103029]; Enterolactone [PMID 19167446]; Iopanoic acid [PMID 23397585]; Lactic Acid [PMID 30851411]; Phosphorus [PMID 17715259]; Resveratrol [PMID 19167446]; S-(1,2-dichlorovinyl)-L-cysteine [PMID 35811015]; Securinine [PMID 32662633].
ID3 is affected by Zinc deficiency [PMID 16979875]; adenine [PMID 24211769]; afimoxifene [PMID 21233418]; aflatoxin B1 [PMID 20106945, 22100608, 27153756]; all-trans-retinoic acid [PMID 16054129, 16494909, 17138961, 20530235, 23724009]; amitrole [PMID 23397585]; arachidonic acid [PMID 16704987]; aristolochic acid A [PMID 33212167]; arsenite(3-) [PMID 32076005]; azathioprine [PMID 19192274]; benzo[a]pyrene [PMID 20064835, 22228805, 27901495, 32234424]; benzo[a]pyrene diol epoxide I [PMID 19150397]; bisphenol A [PMID 16474171, 25181051, 25270620, 25912373, 26982218, 27178563 and 4 more]; boron molecular entity [PMID 30684454]; butyric acid [PMID 34581912]; cadmium dichloride [PMID 23397585, 31077537]; chloropicrin [PMID 26352163]; cisplatin [PMID 22023808, 23300844, 24211769]; clomiphene [PMID 26865669]; cobalt dichloride [PMID 19320972]; copper(II) sulfate [PMID 19549813]; coumestrol [PMID 19167446]; curcumin [PMID 21594647]; cyclosporin A [PMID 21632981, 27989131]; dexamethasone [PMID 25047013].
ID3 is affected by diethylstilbestrol [PMID 26865669]; dimethoate [PMID 23397585]; diuron [PMID 24172598]; doxorubicin [PMID 15205334, 29803840]; entinostat [PMID 27188386]; estrogen [PMID 21233418]; estrone [PMID 26865669]; ethanol [PMID 23378141, 29432896]; ethyl methanesulfonate [PMID 24211769]; folic acid [PMID 23378141]; formaldehyde [PMID 27664576]; fulvestrant [PMID 26865669]; genistein [PMID 16474171, 22228119, 26865669]; geraniol [PMID 27683099]; hexestrol [PMID 26865669]; hydrogen peroxide [PMID 20044591]; hydroquinone [PMID 31256213]; iodoacetic acid [PMID 23397585]; iron dichloride [PMID 35984750]; iron molecular entity [PMID 28483490]; leflunomide [PMID 28988120]; lipopolysaccharide [PMID 35811015]; lithium chloride [PMID 15711924]; mestranol [PMID 26865669]; methimazole [PMID 23397585].
ID3 is affected by methotrexate [PMID 17400583, 19192274]; methoxychlor [PMID 23397585]; methyl methanesulfonate [PMID 24211769]; methylmercury chloride [PMID 20864626, 34089799]; methylmercury compound [PMID 23397585]; nickel sulfate [PMID 22714537]; paricalcitol [PMID 17715259]; perfluorooctane-1-sulfonic acid [PMID 27153767]; perfluorooctanoic acid [PMID 19162173, 36326898]; phenobarbital [PMID 19159669, 23091169]; phenol [PMID 17547211]; pinostrobin [PMID 37777166]; pirinixic acid [PMID 19710929]; polychlorobiphenyl [PMID 16474171]; prednisolone [PMID 19192274]; progesterone [PMID 18037150, 20864642]; quercetin [PMID 21632981]; quinolin-8-ol [PMID 21632981]; resorcinol [PMID 22623647]; silicon dioxide [PMID 28425640]; sodium arsenate [PMID 12727804]; sodium arsenite [PMID 12727804, 12760830, 16014739, 16966095, 34032870, 34968464]; succimer [PMID 25522732]; sulforaphane [PMID 31838189]; sunitinib [PMID 31533062].
ID3 is affected by temozolomide [PMID 31758290]; thapsigargin [PMID 29453283]; titanium dioxide [PMID 19486931, 23557971]; triacsin C [PMID 16704987]; triclosan [PMID 29596926, 30510588]; tris(2-butoxyethyl) phosphate [PMID 29024780]; troglitazone [PMID 19140230]; valproic acid [PMID 20546886, 25979313, 27188386, 29154799]; vanadyl sulfate [PMID 16330358]; zoledronic acid [PMID 24714768].
ID3 is in a complex with RORA.